bicyclol
Rattus norvegicus, Comparative Toxicogenomics Database, MeSH C477843

Interactions in context:
- bicyclol inhibits the reaction [Diethylnitrosamine results in increased expression of GSTP1 mRNA] (PMID 17106253)
- bicyclol inhibits the reaction [Diethylnitrosamine results in increased expression of GSTP1 protein] (PMID 17106253)
- bicyclol inhibits the reaction [Diethylnitrosamine results in increased expression of MYC mRNA] (PMID 17106253)
- bicyclol inhibits the reaction [Diethylnitrosamine results in increased expression of NR5A2 mRNA] (PMID 17106253)
- bicyclol inhibits the reaction [Diethylnitrosamine results in increased expression of NRAS mRNA] (PMID 17106253)
- bicyclol inhibits the reaction [Diethylnitrosamine results in increased expression of PRKCA mRNA] (PMID 17106253)
